Adenine and Adenosine Salvage I (SMP0002081, PW002069)

Organism: Escherichia coli
Category: Metabolite Pathway / Metabolic

Summary:
The salvage of adenine begins with adenine being transporter into the cytosol through a adeP hydrogen symporter. Once in the cytosol adenine is degraded by reacting with a ribose-1-phosphate through an adenosine phosphorylase resulting in the release of a phosphate and adenosine. Adenosine is then deaminated by reacting with water, a hydrogen ion and an adenosine deaminase resulting in the release of an ammonium and a inosine . Inosine then reacts with a phosphate through a inosine phosphorylase resulting in the release of a ribose 1-phosphate and a hypoxanthine. Hypoxanthine reacts with a PRPP through a hypoxanthine phosphoribosyltransferase resulting in the release of a pyrophosphate and a IMP molecule.

Reactions:
1. Transport: Hydrogen Ion [Periplasmic Space] + Adenine [Periplasmic Space] => Adenine [Cytosol] + Hydrogen Ion [Cytosol]; transporter: Probable adenine permease PurP (adeP)
2. Ribose 1-phosphate + Adenine => Adenosine + Phosphate; catalysed by purine nucleoside phosphorylase (deoD); EC 2.4.2.1
3. Water + Adenosine + Hydrogen Ion => Ammonium + Inosine; catalysed by Adenosine deaminase (add); EC 3.5.4.4
4. Inosine + Phosphate => Ribose 1-phosphate + Hypoxanthine; catalysed by purine nucleoside phosphorylase (deoD)
5. Hypoxanthine + Phosphoribosyl pyrophosphate => Inosinic acid + Pyrophosphate; catalysed by xanthine-guanine phosphoribosyltransferase (gpt); EC 2.4.2.22

Proteins:
Purine nucleoside phosphorylase deoD-type (deoD, P0ABP8); Adenosine deaminase (add, P22333); Xanthine phosphoribosyltransferase (gpt, P0A9M5); Probable adenine permease PurP (adeP, P31466)

Metabolites:
Adenine; Adenosine; Ammonium; Hydrogen Ion; Hypoxanthine; Inosine; Inosinic acid; Phosphate; Phosphoribosyl pyrophosphate; Pyrophosphate; Ribose 1-phosphate; Water

References:
PMID 8165228, PMID 10986234, PMID 1714590, PMID 7610040, PMID 9278503, PMID 1998686, PMID 9097039, PMID 6396164, PMID 3886014, PMID 6324103, PMID 7686882, PMID 16738553